Organism: Homo sapiens

Regulation collected from pathway and interaction resources:
1. F12 (Coagulation factor XII) acts on [this gene product] [CellTalkDB, Cellinker, Fantom5, HINT, HPRD, Ramilowski2015, SPIKE, iTALK; PMID 11204562, 8710908, 87, 16189514]
2. KNG1 (Kininogen-1) acts on [this gene product] [CellTalkDB, Cellinker, Fantom5, HPRD, Ramilowski2015, STRING, iTALK; PMID 12213329, 8710908, 87]
3. COL1A1 (Collagen alpha-1(I) chain) acts on [this gene product] [CellTalkDB, Cellinker, EMBRACE, Fantom5, HPRD, Ramilowski2015, SPIKE, connectomeDB2020, iTALK; PMID 1377218, 16189514]
4. COL4A6 (Collagen alpha-6(IV) chain) acts on [this gene product] [CellTalkDB, Cellinker, Fantom5, HPRD, Ramilowski2015, SPIKE, connectomeDB2020, iTALK; PMID 1377218, 16189514]
5. C1QA (Complement C1q subcomponent subunit A) acts on [this gene product] [CellTalkDB, Cellinker, EMBRACE, Fantom5, HPRD, ICELLNET, Ramilowski2015, connectomeDB2020, iTALK; PMID 9476117]
6. COL1A2 (Collagen alpha-2(I) chain) acts on [this gene product] [CellTalkDB, Cellinker, EMBRACE, Fantom5, HPRD, Ramilowski2015, connectomeDB2020, iTALK; PMID 1377218]
7. COL2A1 (Collagen alpha-1(II) chain) acts on [this gene product] [Cellinker; PMID 1377218]
8. COL3A1 (Collagen alpha-1(III) chain) acts on [this gene product] [Cellinker; PMID 1377218]
9. COL4A1 (Collagen alpha-1(IV) chain) acts on [this gene product] [CellTalkDB, Cellinker, EMBRACE, Fantom5, HPRD, Ramilowski2015, connectomeDB2020, iTALK; PMID 1377218]
10. COL4A2 (Collagen alpha-2(IV) chain) acts on [this gene product] [CellTalkDB, Cellinker, EMBRACE, Fantom5, HPRD, Ramilowski2015, connectomeDB2020, iTALK; PMID 1377218]
11. COL4A3 (Collagen alpha-3(IV) chain) acts on [this gene product] [CellTalkDB, Cellinker, EMBRACE, Fantom5, HPRD, Ramilowski2015, connectomeDB2020, iTALK; PMID 1377218]
12. COL4A4 (Collagen alpha-4(IV) chain) acts on [this gene product] [CellTalkDB, Cellinker, EMBRACE, Fantom5, HPRD, Ramilowski2015, iTALK; PMID 9136074]
13. COL4A5 (Collagen alpha-5(IV) chain) acts on [this gene product] [CellTalkDB, Cellinker, Fantom5, HPRD, Ramilowski2015, connectomeDB2020, iTALK; PMID 1377218]
14. COL5A1 (Collagen alpha-1(V) chain) acts on [this gene product] [Cellinker; PMID 1377218]
15. COL5A2 (Collagen alpha-2(V) chain) acts on [this gene product] [Cellinker; PMID 1377218]
16. COL5A3 (Collagen alpha-3(V) chain) acts on [this gene product] [Cellinker; PMID 1377218]
17. FN1 (Fibronectin) acts on [this gene product] [Cellinker; PMID 1377218]
18. MBL2 (Mannose-binding protein C) acts on [this gene product] [CellTalkDB, Cellinker, Fantom5, HPRD, Ramilowski2015, connectomeDB2020, iTALK; PMID 9476117]
19. MMRN2 (Multimerin-2) acts on [this gene product] [ICELLNET, connectomeDB2020; PMID 28671670]
20. SCYL1 (N-terminal kinase-like protein) acts on [this gene product] [HPRD, Lit-BM-17, PhosphoPoint; PMID 15459234]
21. SFTPA2 (Pulmonary surfactant-associated protein A2) acts on [this gene product] [CellTalkDB, Cellinker, Fantom5, HPRD, Ramilowski2015, connectomeDB2020, iTALK; PMID 9476117]
22. Signalling regulators without a cited paper, each acts on [this gene product]: SRC [PhosphoSite]
23. AR (Androgen receptor) regulates transcription of [this gene product] [HTRIdb; PMID 20610535]
24. hsa-miR-29a-3p targets the mRNA of [this gene product] [miRTarBase; PMID 24085298]
25. Phosphorylation at Tyr628 by SRC [PhosphoSite]
26. Phosphorylation at Tyr644 by SRC [PhosphoSite]
27. Binding partners, no direction known: CRK [DOMINO, SPIKE; PMID 17474147]

Intercellular roles and location: adhesion, cell adhesion, cell surface, extracellular, intracellular, ligand, matrix adhesion, plasma membrane, plasma membrane transmembrane, receptor, transmembrane, transmembrane predicted

Target: CD93
Identifier: Q9NPY3
Protein name: Complement component C1q receptor